MNXR192103: dTTP:alpha-D-galactose-1-phosphate thymidylyltransferase

Reaction: dTDP-galactose + diphosphate = alpha-D-galactose 1-phosphate + 3 H(+) + dTTP
Mass and charge balanced.
Compounds:
- dTDP-galactose (MNXM1105950; keggC:C02097), C16H26N2O16P2, charge 0, SMILES CC1=CN([C@H]2C[C@H](O)[C@@H](COP(=O)(O)OP(=O)(O)O[C@H]3O[C@H](CO)[C@H](O)[C@H](O)[C@H]3O)O2)C(=O)NC1=O
- diphosphate (MNXM11; chebi:33019), HO7P2, charge -3, SMILES [H]OP(=O)([O-])OP(=O)([O-])[O-]
- alpha-D-galactose 1-phosphate (MNXM1364213; chebi:58336), C6H11O9P, charge -2, SMILES O=P([O-])([O-])O[C@H]1O[C@H](CO)[C@H](O)[C@H](O)[C@H]1O
- H(+) (MNXM1; mnx:PROTON), H, charge 1, SMILES [H+]
- dTTP (MNXM394; chebi:37568), C10H13N2O14P3, charge -4, SMILES CC1=CN([C@H]2C[C@H](O)[C@@H](COP(=O)([O-])OP(=O)([O-])OP(=O)([O-])[O-])O2)C(=O)NC1=O
EC numbers: 2.7.7.32 (galactose-1-phosphate thymidylyltransferase)

The same reaction in each source database:
- KEGG R02329 (dTTP:alpha-D-galactose-1-phosphate thymidylyltransferase): dTTP + alpha-D-Galactose 1-phosphate <=> Diphosphate + dTDP-galactose
- MetaCyc 2.7.7.32-RXN: H+ + alpha-D-galactose 1-phosphate + dTTP = dTDP-alpha-D-galactose + diphosphate
- Rhea 17165: alpha-D-galactose 1-phosphate + dTTP + H(+) = dTDP-D-galactose + diphosphate
- ModelSEED rxn01676 (dTTP:alpha-D-galactose-1-phosphate thymidylyltransferase; R02329; dTDP galactose pyrophosphorylase; galactose 1-phosphate thymidylyl transferase; galactose-1-phosphate thymidylyltransferase; thymidine diphosphogalactose pyrophosphorylase; thymidine triphosphate:alpha-D-galactose 1-phosphate thymidylyltransferase): D-Galactose 1-phosphate + TTP = PPi + dTDP-galactose
- ModelSEED rxn32159 (dTTP:alpha-D-galactose-1-phosphate thymidylyltransferase; dTDP galactose pyrophosphorylase; galactose 1-phosphate thymidylyl transferase; galactose-1-phosphate thymidylyltransferase; rxn710_v; thymidine diphosphogalactose pyrophosphorylase; thymidine triphosphate:alpha-D-galactose 1-phosphate thymidylyltransferase): D-Galactose 1-phosphate + TTP = PPi + dTDP-galactose
- ModelSEED rxn32178 (dTTP:alpha-D-galactose-1-phosphate thymidylyltransferase; dTDP galactose pyrophosphorylase; galactose 1-phosphate thymidylyl transferase; galactose-1-phosphate thymidylyltransferase; rxn710_p; thymidine diphosphogalactose pyrophosphorylase; thymidine triphosphate:alpha-D-galactose 1-phosphate thymidylyltransferase): D-Galactose 1-phosphate + TTP = PPi + dTDP-galactose
